MNXR105472: TCDB:2.A.1.13.5 TCDB:2.A.1.13.1

Reaction: PMF (MNXM01) [side 1] + 2-oxobutanoate (MNXM159) [side 2] = PMF (MNXM01) [side 2] + 2-oxobutanoate (MNXM159) [side 1]
Mass and charge balanced. Transport between compartments.
Compounds:
- PMF (MNXM01; mnx:PMF), H, charge 1, SMILES [H+]
- 2-oxobutanoate (MNXM159; chebi:16763), C4H5O3, charge -1, SMILES CCC(=O)C(=O)[O-]
EC numbers: 2.A.1.13.1; 2.A.1.13.5

The same reaction in each source database:
- BiGG r1454 (TCDB:2.A.1.13.5 TCDB:2.A.1.13.1): 2-Oxobutanoate [cytosol] + H+ [mitochondrion] = H+ [cytosol] + 2-Oxobutanoate [mitochondrion]
- VMH r1454: h [cytosol] + 2-Oxobutanoate [mitochondrion] => h [mitochondrion] + 2-Oxobutanoate [cytosol]
